JNK cascade ( TNFR1 signaling pathway )

Organism: Homo sapiens
Source: INOH (Pathway Commons 12) MI0015530; GO: JNK cascade (GO:0007254)

Evidence (PubMed): 16537970

Steps in order:

Step 1: Phosphorylation reaction
Reaction: MKK4/7 -> MKK4/7_p {phosphorylated}
Location: cytosol
Enzyme or catalyst: ASK1, obsolete activation of JNKK activity
Where:
  MKK4/7: any of MAP2K7, MAP2K4
  MKK4/7_p: any of MAP2K7, MAP2K4
  ASK1: any of MAP3K5
Evidence (PubMed): 16537970
Followed by: step 2

Step 2: Phosphorylation reaction
Reaction: JNK -> JNK_p {phosphorylated}
Location: cytosol
Enzyme or catalyst: MKK4/7_p {phosphorylated}, obsolete activation of JUN kinase activity
Where:
  JNK: any of MAPK8, MAPK9, MAPK10
  JNK_p: any of MAPK8, MAPK9, MAPK10
Evidence (PubMed): 16537970
Followed by: step 3

Step 3: Translocation
Reaction: JNK_p {phosphorylated} [cytosol] -> JNK_p {phosphorylated} [nucleus]
Evidence (PubMed): 16537970
Followed by: step 4

Step 4: Phosphorylation reaction
Reaction: c-JUN -> c-JUN_p {phosphorylated}
Location: nucleus
Enzyme or catalyst: JNK_p {phosphorylated}, JUN phosphorylation
Where:
  c-JUN: any of JUN
  c-JUN_p: any of JUN
Evidence (PubMed): 16537970

Members (7): JUN, MAP2K4, MAP2K7, MAP3K5, MAPK10, MAPK8, MAPK9